Pathway figure: Moderate-Risk Genes for Hereditary Ovarian Cancers Involved in the Homologous Recombination Repair Pathway
Paper: Moderate-Risk Genes for Hereditary Ovarian Cancers Involved in the Homologous Recombination Repair Pathway. Akiko Abe, et al. Int J Mol Sci. 2022 Oct;23(19):11790. PMC9570179, F2

Caption: In normal cells which are proficient in homologous recombination (HRP), both base excision repair (BER) and HR are available for the repair of damaged DNA via poly (ADP-ribose) polymerase (PARP) and proteins encoded by HR deficiency (HRD)-related genes, respectively (a). In cells with HRD, HR is nonfunctional and leads to carcinogenesis (b). When PARP is inhibited by PARP inhibitor, cancer cells with HRD are unable to repair DNA damage by HR and BER, resulting in cell death (synthetic lethality) (c).
